One subsystem of iRC1080, a genome-scale metabolic model of Chlamydomonas reinhardtii: 1 reaction and 1 gene.

reaction | equation | compartment | EC | gene rule | PMID
Dihydrolipoamide dehydrogenase (E3), chloroplast | Dihydrolipoamide C8H17NOS2 + NAD+ <-> H+ + Lipoamide C8H15NOS2 + NADH | chloroplast | 1.8.1.4 | CRv4_Au5_s1_g1301_t1 | -

Subsystem: Glycolysis / Gluconeogenesis;Alanine and aspartate metabolism;Glycine, serine and threonine metabolism